glucosinolate biosynthesis from hexahomomethionine

Organisms with evidence: Arabidopsis thaliana col
Source: MetaCyc

Steps:
1. L-hexahomomethionine + 2 oxygen + 2 reduced [NADPH-hemoprotein reductase] => (E)-9-(methylsulfanyl)nonanal oxime + CO2 + 3 H2O + 2 oxidized [NADPH-hemoprotein reductase] (EC 1.14.14.42; RXNQT-4313)
   enzyme: CYP79F1 hexahomomethionine monooxygenase [Arabidopsis thaliana], encoded by CYP79F1 (At1g16410)
   enzyme: CYP79F2 hexahomomethionine monooxygenase [Arabidopsis thaliana], encoded by CYP79F2 (At1g16400)
2. (E)-9-(methylsulfanyl)nonanal oxime + oxygen + a reduced [NADPH-hemoprotein reductase] => 1-(methylsulfanyl)-9-aci-nitrononane + an oxidized [NADPH-hemoprotein reductase] + H2O (RXN-11419)
   enzyme: CYP83A1 monooxygenase [Arabidopsis thaliana], encoded by CYP83A1 (At4g13770)
3. 1-(methylsulfanyl)-9-aci-nitrononane + glutathione => (E)-1-(glutathion-S-yl)-N-hydroxy-ω-(methylsulfanyl)nonan-1-imine + H2O (RXN-11427; spontaneous)
   enzyme: Cytochrome P450 83A1 [Arabidopsis thaliana], encoded by CYP83A1 (At4g13770)
4. (E)-1-(glutathion-S-yl)-N-hydroxy-ω-(methylsulfanyl)nonan-1-imine + H2O => (E)-1-(L-cysteinylglycin-S-yl)-N-hydroxy-ω-(methylsulfanyl)nonan-1-imine + L-glutamate (EC 3.4.19.16; RXN-11435)
   enzyme: 9-methylthiononylhydroximoyl-glutathione γ-glutamyl peptidase [Arabidopsis thaliana], encoded by GGP1 (At4g30530)
5. (E)-1-(L-cysteinylglycin-S-yl)-N-hydroxy-ω-(methylsulfanyl)nonan-1-imine + H2O => (E)-1-(L-cystein-S-yl)-N-hydroxy-ω-(methylsulfanyl)nonan-1-imine + glycine (EC 3.4.13.23; RXN-19587)
   no enzyme is linked to this step in the database
6. (E)-1-(L-cystein-S-yl)-N-hydroxy-ω-(methylsulfanyl)nonan-1-imine + H2O => (E)-ω-(methylsulfanyl)nonyl-thiohydroximate + pyruvate + ammonium (EC 4.4.1.13; RXNQT-4323)
   enzyme: (E)-1-(L-cystein-S-yl)-N-hydroxy-ω-(methylsulfanyl)nonan-1-imine C-S lyase [Arabidopsis thaliana], encoded by SUR1 (At2g20610); cofactors: pyridoxal 5'-phosphate
7. (E)-1-(L-cysteinylglycin-S-yl)-N-hydroxy-ω-(methylsulfanyl)nonan-1-imine + H2O => (E)-ω-(methylsulfanyl)nonyl-thiohydroximate + L-seryl-glycine (EC 4.4.1.M2; RXN-11443)
   enzyme: (E)-1-(glycylcystein-S-yl)-9-(methylthio)-nonylhydroximate C-S lyase [Arabidopsis thaliana], encoded by SUR1 (At2g20610); cofactors: pyridoxal 5'-phosphate
   follows step 4
8. UDP-α-D-glucose + (E)-ω-(methylsulfanyl)nonyl-thiohydroximate => 8-(methylsulfanyl)octyl-desulfoglucosinolate + UDP + H+ (EC 2.4.1.195; RXNQT-4328)
   enzyme: UDP-glucose: 9-methylthiononylhydroximate S-glucosyltransferase [Arabidopsis thaliana], encoded by UGT74B1 (At1g24100)
   follows step 6
9. 3'-phosphoadenylyl-sulfate + 8-(methylsulfanyl)octyl-desulfoglucosinolate => adenosine 3',5'-bisphosphate + H+ + 8-(methylsulfanyl)octyl-glucosinolate (EC 2.8.2.38; RXNQT-4333)
   enzyme: 8-methylthiooctyldesulfoglucosinolate sulfotransferase [Arabidopsis thaliana], encoded by SOT17 (At1g18590)
   enzyme: 8-(methylthio)octyldesulfoglucosinolate sulfotransferase [Arabidopsis thaliana], encoded by SOT18 (At1g74090)
10. 8-(methylsulfanyl)octyl-glucosinolate + oxygen + NADPH + H+ => 8-(methylsulfinyl)octyl-glucosinolate + H2O + NADP+ (EC 1.14.13.237; RXNQT-4338)
   enzyme: 8-(methylthio)octylglucosinolate S-oxygenase [Arabidopsis thaliana], encoded by GS-OX1 (At1g65860), GS-OX3 (At1g62560), GS-OX5 (At1g12140), GS-OX2 (At1g62540), GS-OX4 (At1g62570)

Genes (13): CYP79F1, CYP79F2, CYP83A1, GGP1, SUR1, UGT74B1, SOT17, SOT18, GS-OX1, GS-OX3, GS-OX5, GS-OX2, GS-OX4

Identifier: PWYQT-4475
Pathway class: Glucosinolate Biosynthesis
Linked pathways: 10-(methylsulfanyl)-2-oxodecanoate -> aliphatic glucosinolate biosynthesis, side chain elongation cycle
Expected taxonomic range: Brassicales
References: PMID 19483696, 18799661, 20303821

Summary:
Glucosinolates are nitrogen and sulfur containing secondary metabolites found mainly in the order Capparales, which includes crop plants such as oilseed rape, and the model plant Arabidopsis of the Brassicaceae family. Glucosinolates play an important role in plant defense. They also give the typical sharp taste and odor to many members of the Brassicaceae family such as mustard.

Glucosinolates are derived from amino acids including methionine, phenylalanine and tyrosine, or tryptophan and are grouped into aliphatic, aromatic, and indolic glucosinolates, respectively. Most of our knowledge on glucosinolate metabolism came from studies in Arabidopsis. Arabidopsis accumulates over 30 different glucosinolates, of which the majority are aliphatic glucosinolates derived from chain elongated methionine (range from homomethionine to hexahomomethionine) (compare aliphatic glucosinolate biosynthesis, side chain elongation cycle). The profile of these glucosinolates varies a lot among Arabidopsis ecotypes, a result of allelic variation of the genes involved in glucosinolate biosynthesis.

The conversion of aldoxime to thiohydroximate in glucosinolate biosynthesis involves the incorporation of reduced sulfur. Cysteine was previously suggested to be the sulfur-donor. Recent evidence indicates, however, glutathione is more likely to be the sulfur-donating molecule [PMID 19483696].
